Vanillic Acid
Bos taurus, Comparative Toxicogenomics Database, MeSH D014641

Vanillic Acid results in decreased activity of protein:
- LPO (PMID 28594102)
